# Tolazamide Predicted Metabolism Pathway new (PW176149)

Organism: Homo sapiens
Category: Metabolic

## Description
Metabolites of Tolazamide are predicted with biotransformer.

## Proteins
Cytochrome P450 3A4 (CYP3A4, P08684)

## Compounds and other labels in the diagram
Liver; Tolazamide

## References
PMID 35536252